Lrpap1 (MGI:MGI:96829)
Organism: Mus musculus
Type: Gene Ontology causal activity model

Annotated activities:
- Lrpap1 has low-density lipoprotein particle receptor binding; input Lrp8 [PMID 16227578]
- Lrpap1 has low-density lipoprotein particle receptor binding [PMID 15082773]
Other statements:
- Lrpap1 (located in plasma membrane) [PMID 16263759]